Gss (MGI:MGI:95852)
Organism: Mus musculus
Type: Gene Ontology causal activity model

Annotated activities:
- Gss has glutathione synthase activity; occurs in liver [direct assay: PMID 8660701]
- Gss has glutathione synthase activity; occurs in skeletal musculature [direct assay: PMID 8660701]
- Gss has glutathione synthase activity; occurs in brain [direct assay: PMID 8660701]
- Gss has glutathione synthase activity; occurs in spleen [direct assay: PMID 8660701]
- Gss has glutathione synthase activity; occurs in heart [direct assay: PMID 8660701]
- Gss has glutathione synthase activity; occurs in lung [direct assay: PMID 8660701]
- Gss has glutathione synthase activity; occurs in metanephros [direct assay: PMID 8660701]
- Gss acts causally upstream of or within response to cadmium ion [direct assay: PMID 8660701]